Organism: Homo sapiens
Source: CollecTRI2
Regulator class: candidate transcription cofactor
Content: signed links from curated resources and from text mining of abstracts (ExTRI2); counts in brackets are statements of an increase or a decrease

Activated targets (1):
- IL36RN (interleukin 36 receptor antagonist): ExTRI2; PMID 36804966

Regulator: BTN3A3 (butyrophilin subfamily 3 member A3)
